MNXR206885: reaction in the MetaNetX namespace

Reaction: PMF [side 1] + SN-38 O-beta-D-glucuronide [side 1] = PMF [side 2] + SN-38 O-beta-D-glucuronide [side 2]
Mass and charge balanced. Transport between compartments.
Compounds:
- PMF (MNXM01; mnx:PMF), H, charge 1, SMILES [H+]
- SN-38 O-beta-D-glucuronide (MNXM7773; chebi:149482), C28H27N2O11, charge -1, SMILES CCC1=C2C=C(O[C@@H]3O[C@H](C(=O)[O-])[C@@H](O)[C@H](O)[C@H]3O)C=CC2=NC2=C1CN1C(=O)C3=C(C=C21)[C@@](O)(CC)C(=O)OC3

The same reaction in each source database:
- VMH SN38Gt2: h [extracellular] + SN38 glucuronide [extracellular] => h [cytosol] + SN38 glucuronide [cytosol]
- VMH SN38Gt2pp: h [periplasm] + SN38 glucuronide [periplasm] => h [cytosol] + SN38 glucuronide [cytosol]
